# HEXA
Organism: Homo sapiens
Identifier: P06865
Protein name: Beta-hexosaminidase subunit alpha

Regulation collected from pathway and interaction resources:
1. GM2A (Ganglioside GM2 activator) activates HEXA [HPRD, KEGG-MEDICUS, SPIKE; PMID 9217013, 16189514]
2. Binding partners, no direction known: ABL1 [DOMINO, SPIKE; PMID 17474147]; CRK [DOMINO, SPIKE; PMID 17474147]; FYN [DOMINO, SPIKE; PMID 17474147]; HEXB [HINT, IntAct; PMID 16698036, 33961781]

Intercellular roles and location: intracellular